MNXR143140: Glucosyltransferase (LPS core synthesis) (glucosyl-(1->4Hep1)-heptosyl-(1->3)-heptosyl-(1->5)-kdo2-lipidA)

Reaction: UDP + Glucosyl-heptosyl-heptosyl-kdo2-lipidA = Heptosyl-heptosyl-kdo2-lipidA + UDP-alpha-D-glucose
Not balanced or not checked.
Compounds:
- UDP (MNXM1102128; chebi:58223), C9H11N2O12P2, charge -3, SMILES O=C1C=CN([C@@H]2O[C@H](COP(=O)([O-])OP(=O)([O-])[O-])[C@@H](O)[C@H]2O)C(=O)N1
- Glucosyl-heptosyl-heptosyl-kdo2-lipidA (MNXM148266; biggM:ghhlipa)
- Heptosyl-heptosyl-kdo2-lipidA (MNXM1104340; biggM:hhlipa), C124H222N2O51P2, charge -4, SMILES CCCCCCCCCCCCCC(=O)OC(CCCCCCCCCCC)CC(=O)OC1C(NC(=O)CC(CCCCCCCCCCC)OC(=O)CCCCCCCCCCC)C(OCC2OC(OP(=O)([O-])O)C(NC(=O)CC(O)CCCCCCCCCCC)C(OC(=O)CC(O)CCCCCCCCCCC)C2O)OC(COC2(C(=O)[O-])CC(OC3(C(=O)[O-])CC(O)C(O)C(C(O)CO)O3)C(OC3OC(C(O)CO)C(O)C(OC4OC(C(O)CO)C(O)C(O)C4O)C3O)C(C(O)CO)O2)C1OP(=O)([O-])O
- UDP-alpha-D-glucose (MNXM1364019; chebi:58885), C15H22N2O17P2, charge -2, SMILES O=C1C=CN([C@@H]2O[C@H](COP(=O)([O-])OP(=O)([O-])O[C@H]3O[C@H](CO)[C@@H](O)[C@H](O)[C@H]3O)[C@@H](O)[C@H]2O)C(=O)N1

The same reaction in each source database:
- BiGG GLCTR4 (Glucosyltransferase (LPS core synthesis) (glucosyl-(1->4Hep1)-heptosyl-(1->3)-heptosyl-(1->5)-kdo2-lipidA)): H+ + UDP C9H11N2O12P2 + Glucosyl-heptosyl-heptosyl-kdo2-lipidA = Heptosyl-heptosyl-kdo2-lipidA + UDPglucose
